Automatic matches of the figure's words to Homo sapiens gene names (unchecked): WDTC1

Caption: Data from Meta-All visualised in Vanted. Visualisation of the sucrose breakdown pathway in the potato tuber [12]. The pathway data stored in META-ALL was exported into an SBML file using the SBML export filter. The file was subsequently loaded into the network visualisation system VANTED [22]. As the SBML format does not specify a layout of the model, an automatic force directed layout was applied which served as a starting point for the manual refinement of the overall model layout.
Paper: Meta-All: a system for managing metabolic pathway information. Stephan Weise, et al. BMC Bioinformatics. 2006;7:465-465. PMC1635068, F3
Pathway figure: Data from Meta-All visualised in Vanted
